Curated chemical-gene interactions, Comparative Toxicogenomics Database
Organism: organism not stated

Effects on cell and tissue processes:
- the compound results in decreased alditol:NADP+ 1-oxidoreductase activity (PMID 25698248)
- the compound results in decreased alpha-amylase activity (PMID 25698248)
- the compound results in decreased alpha-glucosidase activity (PMID 25698248)
- the compound inhibits the reaction [jinqi jiantang results in decreased lipase activity] (PMID 25698248)

Compound: jatrorrhizine (MeSH C055785)
